Reactions and enzymes of one metabolic pathway
- succinate dehydrogenase (electrogenic, proton-motive force generating) (EC 7.1.1.12); succinate dehydrogenase (EC 1.3.5.1) [Homo sapiens SDHA, SDHB; Mus musculus Sdha, Sdhb; Saccharomyces cerevisiae S288C SDH1, SDH2, YJL045W; Escherichia coli K-12 frdA, frdB, sdhA, sdhB; Arabidopsis thaliana SDH1-1, SDH1-2, SDH2-1, SDH2-2, SDH2-3; Bacillus subtilis subsp. subtilis str. 168 sdhA, sdhB]: succinate + menaquinone + 2 H+[side 1] = fumarate + menaquinol + 2 H+[side 2]
   note: Menaquinone is a poor electron acceptor from succinate and this reaction is energetically unfavourable. Succinate:menaquinone oxidoreductase activity is specifically inhibited by agents which dissipate the membrane potential implicating the proton gradient as a driving force. In this model the protons for menaquinone reduction are taken up from the periplasm, the protons liberated upon succinate oxidation are released to the cytoplasm and both reactions are linked by the transfer of electrons through the enzyme |CITS: [9799121]| (see also |CITS: [17154542]|); natural substrates
   ids: MetaCyc R601-RXN,RXN-21394; SABIO-RK 7838; BRENDA BR53482
- glycerol-3-phosphate dehydrogenase (EC 1.1.5.3) [Homo sapiens GPD2; Mus musculus Gpd2; Saccharomyces cerevisiae S288C GUT2; Escherichia coli K-12 glpA, glpB, glpD; Arabidopsis thaliana SDP6; Bacillus subtilis subsp. subtilis str. 168 glpD]: menaquinone + sn-glycerol 3-phosphate = menaquinol + glycerone phosphate
   note: natural substrates
   ids: MetaCyc RXN-15740
Gene names in square brackets are Swiss-Prot proteins with that EC number.

Pathway: glycerol-3-phosphate to fumarate electron transfer (MetaCyc pathway; reactions matched in BKMS-react)